Published model iCB925: Membrane Lipid Metabolism
Organism: an organism that the file does not name
10 reactions and 9 genes.
The model file names no subsystems; reactions are grouped by the subsystem or pathway that their identifiers have in BiGG, VMH, KEGG or MetaCyc, so a group may be only a fragment of its pathway.

1. Acetyl-CoA carboxylase, EC 6.4.1.2
   accoa + atp + hco3 → adp + h + malcoa + pi  (cytoplasm)
   Genes: Cbei_1077 or Cbei_1075 or Cbei_1073 or Cbei_2754

2. Malonyl-CoA-ACP transacylase, EC 2.3.1.-, 2.3.1.0, 2.3.1.39
   ACP + malcoa ⇌ coa + malACP  (cytoplasm)
   Genes: Cbei_1070 or Cbei_0257

3. Acetyl-CoA ACP transacylase, EC 2.3.1.-, 2.3.1.179, 2.3.1.180
   ACP + accoa → acACP + coa  (cytoplasm)
   Genes: Cbei_1068

4. 3-hydroxyacyl-CoA dehydratase (3-hydroxybutanoyl-CoA), EC 4.2.1.150, 4.2.1.17, 4.2.1.55
   3hbcoa ⇌ b2coa + h2o  (cytoplasm)
   Genes: Cbei_2230 or Cbei_2231

5. 3-hydroxyacyl-CoA dehydratase (3-hydroxyhexanoyl-CoA), EC 4.2.1.17, 4.2.1.74
   3hhcoa ⇌ h2o + hx2coa  (cytoplasm)
   Genes: Cbei_2230 or Cbei_2231

6. 3-hydroxyacyl-CoA dehydratase (3-hydroxyoctanoyl-CoA), EC 4.2.1.17, 4.2.1.74
   3hocoa ⇌ h2o + oc2coa  (cytoplasm)
   Genes: Cbei_2230 or Cbei_2231

7. 3-hydroxyacyl-CoA dehydratase (3-hydroxydecanoyl-CoA), EC 4.2.1.17, 4.2.1.74
   3hdcoa ⇌ dc2coa + h2o  (cytoplasm)
   Genes: Cbei_2230 or Cbei_2231

8. 3-hydroxyacyl-CoA dehydratase (3-hydroxydodecanoyl-CoA), EC 4.2.1.17, 4.2.1.74
   3hddcoa ⇌ dd2coa + h2o  (cytoplasm)
   Genes: Cbei_2230 or Cbei_2231

9. 3-hydroxyacyl-CoA dehydratase (3-hydroxytetradecanoyl-CoA), EC 4.2.1.17, 4.2.1.74
   3htdcoa ⇌ h2o + td2coa  (cytoplasm)
   Genes: Cbei_2230 or Cbei_2231

10. 3-hydroxyacyl-CoA dehydratase (3-hydroxyhexadecanoyl-CoA), EC 4.2.1.17, 4.2.1.74
   3hhdcoa ⇌ h2o + hdd2coa  (cytoplasm)
   Genes: Cbei_2230 or Cbei_2231

Genes: Cbei_1077, Cbei_1075, Cbei_1073, Cbei_2754, Cbei_1068, Cbei_2230, Cbei_2231, Cbei_1070, Cbei_0257